Catel-Manzke syndrome
KEGG disease H01845
Also called: Palatodigital syndrome; Hyperphalangy syndrome
Category: Congenital malformation

Catel-Manzke syndrome is a rare autosomal recessive disorder characterized by Pierre Robin sequence and a unique form of bilateral hyperphalangy causing clinodactyly of the index finger. Pierre Robin sequence is defined by micrognathia, obstruction of the airways due to a backward displacement of the tongue base, and, often but not always, cleft palate. Cardiac abnormalities, facial dysmorphisms, and additional skeletal abnormalities have also been described in a subset of patients with Catel-Manzke syndrome. Recently, homozygous or compound heterozygous pathogenic variants in TGDS have been discovered to cause Catel-Manzke syndrome.

## Genes
- TGDS (TDP-glucose 4,6-dehydratase)

## Classification
- Human diseases in ICD-11 classification > 20 Developmental anomalies > Multiple developmental anomalies or syndromes > LD2F  Syndromes with multiple structural anomalies, without predominant body system involvement

## Cross-references
- ICD-11: LD2F.1Y
- ICD-10: Q87.8
- MeSH: C535347
- OMIM: 616145

## References
- Manzke H et al. Catel-Manzke syndrome: two new patients and a critical review of the literature. Eur J Med Genet 51:452-65 (2008) doi:10.1016/j.ejmg.2008.03.005
- Ehmke N et al. Homozygous and compound-heterozygous mutations in TGDS cause Catel-Manzke syndrome. Am J Hum Genet 95:763-70 (2014) doi:10.1016/j.ajhg.2014.11.004
- Pferdehirt R et al. Catel-Manzke Syndrome: Further Delineation of the Phenotype Associated with Pathogenic Variants in TGDS. Mol Genet Metab Rep 4:89-91 (2015) doi:10.1016/j.ymgmr.2015.08.003
